Organism: Homo sapiens
Source: OmniPath, functional category of intercellular communication
Parent category: receptor

Members (2):
1. NPR1, NPR2

Category: natriuretic peptide